MNXR176800: isethionate dehydrogenase

Reaction: 2-hydroxyethane-1-sulfonate (MNXM1630) + O2 (MNXM735438) + Acceptor (MNXM8975) = a reduced two electron carrier (MNXM36) + sulfoacetaldehyde (MNXM434) + 2 H2O (WATER)
Not balanced or not checked.
Compounds:
- 2-hydroxyethane-1-sulfonate (MNXM1630; chebi:61904), C2H5O4S, charge -1, SMILES O=S(=O)([O-])CCO
- O2 (MNXM735438; chebi:15379), O2, charge 0, SMILES O=O
- Acceptor (MNXM8975; keggC:C00028)
- a reduced two electron carrier (MNXM36; metacycM:Donor-H2), H4*, charge 0, SMILES [H][*]([H])([H])[H]
- sulfoacetaldehyde (MNXM434; chebi:58246), C2H3O4S, charge -1, SMILES O=CCS(=O)(=O)[O-]
- H2O (WATER; mnx:WATER), H2O, charge 0, SMILES [H]O[H]
EC numbers: 1.1.1.-

The same reaction in each source database:
- ModelSEED rxn23912 (isethionate dehydrogenase; RXN-4261.c): O2 + 4 H+ + Isethionate + Acceptor = 2 H2O + Sulfoacetaldehyde + Donor-H2
- ModelSEED rxn23913 (isethionate dehydrogenase; RXN-4261.e): O2 + 4 H+ + Isethionate + Acceptor = 2 H2O + Sulfoacetaldehyde + Donor-H2
